MNXR205266: reaction in the MetaNetX namespace

Reaction: (5Z,8Z,11Z,14Z)-eicosatetraenoate + 2 O2 = prostaglandin-g2
Mass and charge balanced.

The same reaction in each source database:
- VMH HMR_1305: 2 O2 + arachidonate => prostaglandin-g2
